One subsystem of OptFlux repository model iMA871, a genome-scale metabolic model of an organism that the file does not name: 4 reactions.

reaction | equation | compartment | EC | gene rule | PMID
Dimethylterephthalate esterase | H2O_H2O + Dimethylterephthalate ⇌ Monomethylterephthalate + Methanol_CH4O | cytoplasm | - | - | -
Dimethylterephthalate esterase | H2O_H2O + Monomethylterephthalate ⇌ Methanol_CH4O + Terephthalate_C8H6O4 | cytoplasm | - | - | -
1,4-dicarboxybenzoate 1,2-dioxygenase | Oxygen_O2 + NADPH_C21H30N7O17P3 + Terephthalate_C8H6O4 ⇌ (1R,6S)-dihydroxycyclohexa-2,4-diene-1,4-dicarboxylate + NADP(+)_C21H28N7O17P3 | cytoplasm | 1.14.12.15 | - | -
cis-4,5-dihydroxycyclohexa-1(6),2-diene-1,4-dicarboxylate:NADP+oxidoreductase (decarboxylating) | (1R,6S)-dihydroxycyclohexa-2,4-diene-1,4-dicarboxylate + NADP(+)_C21H28N7O17P3 ⇌ NADPH_C21H30N7O17P3 + Protocatechuate + CO2_CO2 | cytoplasm | 1.3.1.61 | - | -

Subsystem: Dimethylterephthalate degradation